mych (ZFIN:ZDB-GENE-030219-51)
GO-CAM causal activity model. Organism: Danio rerio.

Annotated activities:
- mych acts causally upstream of or within neural crest cell development [mutant phenotype: PMID 18446220]
Other statements:
- mych (located in nucleus) [direct assay: PMID 18446220]